A lipid-related gene of Macaca mulatta (LIPID MAPS Proteome Database).

GO function: lipid binding (IEA); transporter activity (IEA)
GO component: extracellular vesicular exosome (IEA)
Domains: Calycin; Calycin-like; Cytosolic fatty-acid binding; Lipocalin/cytosolic fatty-acid binding domain

The entry described above is RBP5, retinol binding protein 5, cellular (Macaca mulatta).